Organism: Homo sapiens
Category: Drug Action

## Compounds and other labels in the diagram
Propantheline

Pathway: Propantheline Drug Metabolism Action Pathway (PW144890)